MIBiG BGC0002812: Colletochlorin A, Colletorin A, Colletochlorin B, Colletochlorin D and 4 more

Organism: Colletotrichum higginsianum IMI 349063 (NCBI taxon 759273)
Biosynthetic class: PKS, Type I (ketide length 4; cyclases CTC1); terpene, Monoterpene (precursor GPP; prenyltransferases CTC4)
Locus: LTAN01000004.1, positions 389265-404974. Evidence linking the locus to the compound: Correlation of genomic and metabolomic data
Annotation: completeness complete, quality questionable.

Compounds
- Colletochlorin A: C18H25ClO5, 356.1391 Da; class Alkylresorcinol/phloroglucinol polyketide, Meroterpenoid; SMILES CC1=C(C(=C(C(=C1Cl)O)C/C=C(\C)/CC[C@H](C(C)(C)O)O)O)C=O; bioactivity: phytotoxic at 2.0 mg/mL, anti-Gram-positive; structure evidence: NMR [doi:10.1021/acs.jnatprod.8b00796, doi:10.1080/14786419.2017.1385020]; database ids pubchem:156583120, npatlas:NPA032536
- Colletorin A: C18H26O5, 322.1780 Da; class Alkylresorcinol/phloroglucinol polyketide, Meroterpenoid; SMILES CC1=CC(=C(C(=C1C=O)O)C/C=C(\C)/CCC(C(C)(C)O)O)O; structure evidence: NMR [doi:10.1080/00021369.1974.10861322, doi:10.1021/acs.jnatprod.8b00796]; database ids pubchem:90473293
- Colletochlorin B: C18H23ClO3, 322.1336 Da; class Alkylresorcinol/phloroglucinol polyketide, Meroterpenoid; SMILES CC1=C(C(=C(C(=C1Cl)O)C/C=C(\C)/CCC=C(C)C)O)C=O; structure evidence: MS/MS [doi:10.1016/j.ymben.2023.10.002]; NMR [doi:10.1021/acs.jnatprod.8b00796]; database ids pubchem:6439644, chembl:CHEMBL4294528
- Colletochlorin D: C13H15ClO3, 254.0710 Da; class Alkylresorcinol/phloroglucinol polyketide, Meroterpenoid; SMILES CC1=C(C(=C(C(=C1Cl)O)CC=C(C)C)O)C=O; structure evidence: MS/MS [doi:10.1016/j.ymben.2023.10.002]; NMR [doi:10.1021/acs.jnatprod.8b00796]; database ids pubchem:10015208
- Colletorin D: C13H16O3, 220.1099 Da; class Alkylresorcinol/phloroglucinol polyketide, Meroterpenoid; SMILES CC1=CC(=C(C(=C1C=O)O)CC=C(C)C)O; structure evidence: MS/MS [doi:10.1016/j.ymben.2023.10.002]; NMR [doi:10.1021/acs.jnatprod.8b00796]; database ids pubchem:13701440, chembl:CHEMBL4519650, npatlas:NPA025034
- Colletorin D acid: C13H16O4, 236.1049 Da; class Alkylresorcinol/phloroglucinol polyketide, Meroterpenoid; SMILES CC1=CC(=C(C(=C1C(=O)O)O)CC=C(C)C)O; structure evidence: MS/MS [doi:10.1016/j.ymben.2023.10.002]; NMR [doi:10.1021/acs.jnatprod.8b00796]; database ids npatlas:NPA025030, pubchem:129686584, chembl:CHEMBL4575306
- Orsellinic acid: C8H8O4, 168.0423 Da; class Alkylresorcinol/phloroglucinol polyketide; SMILES CC1=CC(=CC(=C1C(=O)O)O)O; structure evidence: MS/MS [doi:10.1016/j.ymben.2023.10.002]; database ids chembl:CHEMBL457583, pubchem:68072
- Colletorin B: C18H24O3, 288.1725 Da; class Alkylresorcinol/phloroglucinol polyketide, Meroterpenoid; SMILES CC1=CC(=C(C(=C1C=O)O)C/C=C(\C)/CCC=C(C)C)O; structure evidence: MS/MS [doi:10.1016/j.ymben.2023.10.002]; database ids pubchem:87428975

Enzyme order: CTC1 -> CTC3|CTC4 -> CTC2 => colletochlorin B [doi:10.1016/j.ymben.2023.10.002]
Enzyme order: CTC1 -> CTC3|CTC4 -> CTC2 => colletochlorin D [doi:10.1016/j.ymben.2023.10.002]

Genes, in cluster order
- CH63R_05468 (OBR09776.1): RadH flavin-dependent halogenase. predicted role: biosynthetic, additional; domains Trp_halogenase
- CH63R_05469 (OBR09777.1): Polyketide synthase. predicted role: biosynthetic; domain order PKS_KS(Iterative-KS) - PKS_AT - PKS_DH2 - PP-binding
- CH63R_05470 (OBR09778.1): Gluconate kinase. predicted role: biosynthetic; domain order AMP-binding - PKS_PP - TD
- CH63R_05471 (OBR09779.1): 4-hydroxybenzoate polyprenyl transferase. predicted role: biosynthetic, additional; domains ubiA

References: doi:10.1021/acs.jnatprod.8b00796, doi:10.1016/j.ymben.2023.10.002, doi:10.1080/14786419.2017.1385020, doi:10.1080/00021369.1974.10861322